Human papillomavirus type 18 E5 oncogene supports cell cycle progression and impairs epithelial differentiation by modulating growth factor receptor signalling during the virus life cycle
Human papillomavirus type 18 E5 oncogene supports cell cycle progression and impairs epithelial differentiation by modulating growth factor receptor signalling during the virus life cycle. Christopher W. Wasson, et al. Oncotarget. 2017 Nov 28;8(61):103581-103600. PMC5732752, Figure 8

(A) Schematic showing the KGFR downstream signalling pathway including the KGFR substrate FRS2a and downstream kinases AKT and GSK3β. (B) Lysates of NHK, WT and E5KO keratinocytes subjected to high calcium differentiation were analysed for p-AKT, total AKT and p-GSK3β. GAPDH served as a loading control. Western blots are representative of three independent experiments in two donor lines

Automatic matches of the figure's words to Homo sapiens gene names (unchecked): GSK3B, GAPDH, FRS2
